Target: OGT
Organism: Homo sapiens
Identifier: O15294
Protein name: UDP-N-acetylglucosamine--peptide N-acetylglucosaminyltransferase 110 kDa subunit

Regulation collected from pathway and interaction resources:
OGT (UDP-N-acetylglucosamine--peptide N-acetylglucosaminyltransferase 110 kDa subunit) acts on OGT [HINT, HPRD, iPTMnet; PMID 15361863, 21240259, 22082911, 23103939, 23103942, 24256146, 26237509, 27618188, 29058723, 32994395, 34764280, 37653170, 37819980, 37907462, 12150998]
CSNK2A1 (Casein kinase II subunit alpha) acts on OGT [HINT, HPRD, PhosphoPoint; PMID 10753899, 16434389, 21240259, 22082911, 23103939, 27618188, 29058723, 31626249]
CHEK1 (Serine/threonine-protein kinase Chk1) acts on OGT [HPRD, PhosphoSite, REACH, RLIMS-P, iPTMnet, phosphoELM; PMID 29021254, 30105004]
GSK3B (Glycogen synthase kinase-3 beta) activates OGT [HPRD, KEGG, PhosphoPoint, PhosphoSite, SIGNOR, iPTMnet; PMID 10753899, 23395175]
TET2 (Methylcytosine dioxygenase TET2) activates OGT [HINT, IntAct, SIGNOR; PMID 23353889, 30404004]
TET3 (Methylcytosine dioxygenase TET3) activates OGT [HINT, IntAct, SIGNOR; PMID 23222540, 23353889]
EIF2AK3 (Eukaryotic translation initiation factor 2-alpha kinase 3) activates OGT [SIGNOR; PMID 33592173]
INSR (Insulin receptor) activates OGT [KEGG, REACH; PMID 30464755]
XIAP (E3 ubiquitin-protein ligase XIAP) inhibits OGT [SIGNOR; PMID 32994395]
Signalling regulators without a cited paper, each activates OGT: PPARGC1A, PPARGC1B [KEGG]
AR (Androgen receptor) regulates transcription of OGT [HTRIdb; PMID 20610535]
FOXP3 (Forkhead box protein P3) regulates transcription of OGT [HTRIdb; PMID 20554955]
hsa-miR-424-5p targets the mRNA of OGT [miRTarBase; PMID 34680309]
Phosphorylation at Ser3 by GSK3B [PhosphoSite]
Phosphorylation at Ser4 by GSK3B [PhosphoSite]
Phosphorylation at Ser20 by CHEK1 [HPRD, PhosphoSite, REACH, RLIMS-P, phosphoELM; PMID 29021254, 30105004]
Binding partners, no direction known: HCFC1 [BioGRID, HINT, HPRD, IntAct, SPIKE; PMID 21285374, 12670868, 21295698, 24311690, 30285435, 32994395, 17145710]; NUP62CL [HINT, HPRD, IntAct, SPIKE; PMID 26871637, 33961781, 16189514, 25416956, 17145710]; SAP30BP [HINT, HuRI; PMID 32994395]; SCAI [HINT, HuRI; PMID 32994395]; SIN3A [HPRD, Lit-BM-17; PMID 12150998, 16505006]; TAB1 [BioGRID, HINT; PMID 22307082, 23103942, 27505673, 32994395]; TRAK1 [BioGRID, HINT, HPRD, IntAct; PMID 12724313, 24995978, 12435728]

Intercellular roles and location: intracellular